Anlotinib Benefits the APDL1 Immunotherapy by Activating ROS/JNK/AP-1 Pathway to Upregulate PDL1 Expression in Colorectal Cancer
Anlotinib Benefits the αPDL1 Immunotherapy by Activating ROS/JNK/AP-1 Pathway to Upregulate PDL1 Expression in Colorectal Cancer. Bixian Luo, et al. Oxid Med Cell Longev. 2022;2022:8965903. PMC9553391, F8

Schematic diagram of anlo-induced PDL1, IFN-α/β/γ, and CXCL2 expression in mouse CRC cells. Anlo increased ROS, leading to activate JNK/AP-1/interferon signaling pathway. Meanwhile, AP-1/interferons contributed to the upregulation of PDL1, INF-α/β/γ, and CXCL2.

Text mining of the figure suggests these Homo sapiens genes: JUN, FOS, CXCL2
